Nitric oxide reduction in Shigella flexneri

Class: Nitrogen metabolism

Member: Anaerobic nitric oxide reductase transcription regulator NorR, gene norR (SF2732), UniProt P59402
  Function: Required for the expression of anaerobic nitric oxide (NO) reductase, acts as a transcriptional activator for at least the norVW operon. Activation also requires sigma-54.
  Evidence for the pathway: by sequence model
Member: Anaerobic nitric oxide reductase flavorubredoxin, gene norV (SF2733), UniProt P59405
  Cofactors: Fe cation, FMN
  Location: Cytoplasm
  Function: Anaerobic nitric oxide reductase; uses NADH to detoxify nitric oxide (NO), protecting several 4Fe-4S NO-sensitive enzymes. Has at least 2 reductase partners, only one of which (NorW, flavorubredoxin reductase) has been identified. NO probably binds to the di-iron center; electrons enter from the NorW at rubredoxin and are transferred sequentially to the FMN center and the di-iron center. Also able to function as an aerobic oxygen reductase.
  Evidence for the pathway: by sequence model
Member: Nitric oxide reductase FlRd-NAD(+) reductase, gene norW (SF2734), UniProt P59403, EC 1.18.1.-
  2 reduced [nitric oxide reductase rubredoxin domain] + NAD(+) + H(+) = 2 oxidized [nitric oxide reductase rubredoxin domain] + NADH [RHEA:42960]
  Cofactors: FAD
  Location: Cytoplasm
  Function: One of at least two accessory proteins for anaerobic nitric oxide (NO) reductase. Reduces the rubredoxin moiety of NO reductase.
  Evidence for the pathway: by sequence model
